Pathway figure: Metabolic pathways involved in the production of endogenous ceramide
Paper: Exogenous sphingomyelinase increases collagen and sulphated glycosaminoglycan production by primary articular chondrocytes: an in vitro study. Sophie J Gilbert, et al. Arthritis Res Ther. 2006;8(4):R89-R89. PMC1779424, F1

Caption: Metabolic pathways involved in the production of endogenous ceramide. Endogenous ceramide is produced via 2 main mechanisms: a catabolic pathway, involving the hydrolysis of the membrane lipid sphingomyelin by endosomal acidic and membrane-bound neutral SMases; and de novo synthesis. TNF-α can increase cellular ceramide via both mechanisms. The rise in ceramide can create a positive feedback loop to amplify ceramide production further via the activation of SMases. Once generated, ceramide can transiently accumulate within the cell or be converted into various metabolites such as sphingosine and sphingosine-1-phosphate. Cell responses to ceramide will therefore depend on the engagement of downstream effectors, the cell microenvironment and concomitant activation of enzymes that convert ceramide into other metabolites. CoA, coenzyme A; ER, endoplasmic reticulum; SMase, sphingomyelinase; TNF, tumour necrosis factor.
